Candidate Homo sapiens genes, from OCR of the figure and alias matching: GSK3A, GSK3B, NAGLU, SCN7A, NBAS, GABPA, NFE2L2, CUL1, BTRC, FYN, MAPK1, MAPK3, MAPK11, MAPK12, MAPK13, MAPK14, MAPK8, MAPK9, MAPK10, PIK3CA, PIK3CB, PIK3CD, PIK3CG, PIK3R3, PIK3R4, PIK3R5, PIK3R6, PIK3R1, PIK3R2, AKT1, AKT2, AKT3

Caption: The GSK3β-mediated Keap1-independent regulation of Nrf2. (A) Prediction of GSK3β protein structures in human tissues using the AlphaFold server. Dark blue indicates greater than 90 % confidence, light blue indicates 70–90 % confidence, yellow indicates 50–70 % confidence, and orange indicates less than 50 % confidence. (B) In the nucleus, Nrf2 is phosphorylated by GSK3β, which enables its capture by β-TrCP, marking Nrf2 for nuclear export, ubiquitination, and subsequent degradation. (C) GSK3β can also indirectly phosphorylate Nrf2 through Fyn. (D) PI3K/Akt and MAPK pathways can phosphorylate GSK3β. Phosphorylated GSK3β loses its ability to phosphorylate Nrf2, resulting in the accumulation of Nrf2 in the nucleus
Paper: Keap1-independent Nrf2 regulation: A novel therapeutic target for treating kidney disease. Jiahui Zhang, et al. Redox Biol. 2025 May;82(NA). PMC11968292, F6
Pathway figure: GSK3Beta-mediated Keap1-independent regulation of Nrf2
